A KEGG ortholog group

Pathways
Virion - Lassa virus and SFTS virus (map03273)
HIF-1 signaling pathway (map04066)
Endocytosis (map04144)
Ferroptosis (map04216)
TGF-beta signaling pathway (map04350)
Hematopoietic cell lineage (map04640)

Diseases
Disorders of adaptive immunity (H02526)

Functional classification
KEGG Orthology (KO) > Brite Hierarchies > Protein families: metabolism > Peptidases and inhibitors
KEGG Orthology (KO) > Brite Hierarchies > Protein families: signaling and cellular processes > Exosome
KEGG Orthology (KO) > Brite Hierarchies > Protein families: signaling and cellular processes > CD molecules
Peptidases and inhibitors > Metallo peptidases > Family M28: aminopeptidase Y family
Exosome > Exosomal proteins > Exosomal proteins of haemopoietic cells  (B-cell, T-cell, DC-cell, reticulocyte, and mast cell)
Exosome > Exosomal proteins > Exosomal proteins of colorectal cancer cells
CD molecules > Proteins

Name of this ortholog: transferrin receptor
KEGG ortholog K06503
Symbol: TFRC, CD71

Genes in model organisms
Homo sapiens (human): TFRC
Mus musculus (house mouse): Tfrc
Rattus norvegicus (rat): Tfrc
Danio rerio (zebrafish): tfr1a, tfr1b

Cross-references
GO: 0004998
TC: 9.B.229.1.1

References
Schneider C et al. Primary structure of human transferrin receptor deduced from the mRNA sequence. Nature 311:675-8 (1984) PMID:6090955
Rothenberger S et al. Endocytosis of the transferrin receptor requires the cytoplasmic domain but not its phosphorylation site. Cell 49:423-31 (1987) PMID:3568132
